Organism: Homo sapiens
Specific function: Regulates the biosynthesis of dolichol phosphate-mannose. Essential for the ER localization and stable expression of DPM1.

Reactions:
reaction R01009 (experimental data)
UDP-N-acetyl-D-glucosamine + 1-Phosphatidyl-D-myo-inositol = UDP+ (experimental data; R05916)

Associated metabolites:
Guanosine diphosphate mannose; Dolichol-20; Guanosine diphosphate; Dolichyl phosphate D-mannose

Pathways:
Glycosylphosphatidylinositol (GPI)-anchor biosynthesis (map00563); N-Glycan biosynthesis (map00510)

Gene Ontology:
Biological process: regulation of protein stability; preassembly of GPI anchor in ER membrane; protein O-linked mannosylation; C-terminal protein lipidation; protein N-linked glycosylation via asparagine; dolichol-linked oligosaccharide biosynthetic process
Cellular component: integral to endoplasmic reticulum membrane; glycosylphosphatidylinositol-N-acetylglucosaminyltransferase (GPI-GnT) complex; dolichol-phosphate-mannose synthase complex; endoplasmic reticulum membrane

Protein: Dolichol phosphate-mannose biosynthesis regulatory protein (gene DPM2, UniProt O94777, HMDBP11713)